HDR through Single Strand Annealing (SSA)

Organism: Homo sapiens
Source: Reactome R-HSA-5685938

Parent pathway: HDR through Homologous Recombination (HRR) or Single Strand Annealing (SSA)

Homology directed repair (HDR) through single strand annealing (SSA), similar to HDR through homologous recombination repair (HRR), involves extensive resection of DNA double-strand break ends (DSBs), preceded by ATM activation and formation of the so-called ionizing radiation induced foci (IRIF) at DNA DSB sites. Following ATM activation and foci formation, the two-step resection is initiated by the MRN complex (MRE11A:RAD50:NBN) and RBBP8 (CtIP) associated with BRCA1:BARD1, and completed by EXO1 or DNA2 in cooperation with DNA helicases BLM, WRN and BRIP1 (BACH1) (Sartori et al. 2007, Yun and Hiom 2009, Eid et al. 2010, Nimonkar et al. 2011, Suhasini et al. 2011, Sturzenegger et al. 2014). Long 3'-ssDNA overhangs produced by extensive resection are coated by the RPA heterotrimer (RPA1:RPA2:RPA3), triggering ATR signaling. ATR signaling is needed for SSA, probably because of the related phosphorylation of RPA2 (Zou and Elledge 2003, Anantha et al. 2007, Liu et al. 2012).
RAD52 is the key mediator of SSA. Activated ATM phosphorylates and activates ABL1, and activated ABL1 subsequently phosphorylates pre-formed RAD52 heptameric rings, increasing their affinity for ssDNA (Honda et al. 2011). Phosphorylated RAD52 binds phosphorylated RPA heterotrimers on 3'-ssDNA overhangs at resected DNA DSBs. RAD52 also binds RAD51 and prevents formation of invasive RAD51 nucleofilaments involved in HRR (Chen et al. 1999, Van Dyck et al. 1999, Parsons et al. 2000, Jackson et al. 2002, Singleton et al. 2002).
RAD52 promotes annealing of two 3'-ssDNA overhangs when highly homologous directed repeats are present in both 3'-ssDNA overhangs. Nonhomologous regions lying 3' to the annealed repeats are displaced as 3'-flaps (Parsons et al. 2000, Van Dyck et al. 2001, Singleton et al. 2002, Stark et al. 2004, Mansour et al. 2008). The endonuclease complex composed of ERCC1 and ERCC4 (XPF) is subsequently recruited to SSA sites through direct interaction between RAD52 and ERCC4, leading to cleavage of 3' flaps (Motycka et al. 2004, Al-Minawi et al. 2008). The identity of a DNA ligase that closes the remaining single strand nicks (SSBs) to complete SSA-mediated repair is not known.
SSA results in deletion of one of the annealed repeats and the intervening DNA sequence between the two annealed repeats and is thus mutagenic.
References, PMID: 10921897, 12139939, 12370410, 9837724, 19357644, 14734547, 18539610, 17962301, 21240188, 21325134, 17928296, 21804533, 21052091, 17965729, 22977173, 15485900, 12791985, 10212258, 25122754

Steps in order:

1. Formation of RAD52 heptameric ring structure complexes
RAD52 forms heptameric ring structure complexes (Stasiak et al. 2000, Kagawa et al. 2002, Lloyd et al. 2002, Singleton et al. 2002).
Equation: 7 RAD52 → RAD52 heptamer
Location: nucleoplasm
Where:
  RAD52 heptamer = complex of 7 RAD52
References, PMID: 12226092, 12370410, 12191481, 10744977
Next: step 2

2. ABL1 phosphorylates RAD52
ABL1 (c-ABL), activated by ATM-mediated phosphorylation in response to DNA double-strand breaks (DSBs), phosphorylates RAD52 on tyrosine residue Y104, thus increasing the affinity of RAD52 heptamer for ssDNA and enhancing the efficiency of RAD52-mediated single strand annealing (SSA) (Honda et al. 2011).
Equation: RAD52 heptamer + 7 ATP → 7 ADP + p-Y104-RAD52 heptamer
Location: nucleoplasm
Enzyme or catalyst: p-S456-ABL1, protein tyrosine kinase activity (EC 2.7.10.2)
Where:
  p-Y104-RAD52 heptamer = complex of 7 p-Y104-RAD52
  p-Y104-RAD52: with O4'-phospho-L-tyrosine at 104
  p-S456-ABL1: with O-phospho-L-serine at 456
References, PMID: 21804533
Follows, from another pathway: Activated ATM phosphorylates ABL1 (in Recruitment and ATM-mediated phosphorylation of repair and signaling proteins at DNA double strand breaks)
Next: step 3

3. Association of RAD52 with the RPA complex at resected DNA DSBs
RAD52 heptamers bind 3' overhanging ssDNA at resected DNA double-strand breaks (DSBs) by simultaneously interacting with the DNA and the RPA complex. The conformation of the RAD52-ssDNA complex is thought to place the ssDNA on an exposed surface of the ring, in a configuration that may promote the DNA-DNA annealing of complementary DNA strands (Parsons et al. 2000). The interaction with RPA is necessary for RAD52-mediated homology driven repair (Park et al. 1996, Jackson et al. 2002). Phosphorylation of RAD52 at tyrosine residue Y104 by ABL1 in response to ATM signaling increases the affinity of RAD52 for DNA (Kitao et al. 2002, Cramer et al. 2008, Honda et al. 2011). Long range resection, which results in the activation of ATR/CHEK1 signaling, is needed for RAD52-mediated single strand annealing (SSA). RAD52 function may be promoted by a direct interaction with WRN helicase which participates in long-range resection of DNA DSBs (Baynton et al. 2003).
Equation: ATR:ATRIP:p-RPA:3' overhanging ssDNA-DSBs:p-MRN:p-S1981,Ac-K3016-ATM:KAT5:BRCA1-C complex:EXO1,DNA2:BLM,WRN:p-S990,Ac-K1249-BRIP1:RAD17:RFC:RAD9:HUS1:RAD1:RHNO1:TOPBP1 + p-Y104-RAD52 heptamer → p-Y104-RAD52:p-RPA:ATR:ATRIP:3' overhanging ssDNA-DSBs:p-MRN:p-S1981,Ac-K3016-ATM:KAT5:BRCA1-C complex:EXO1,DNA2:BLM,WRN:p-S990,Ac-K1249-BRIP1:RAD17:RFC:RAD9:HUS1:RAD1:RHNO1:TOPBP1
Location: nucleoplasm
Where:
  ATR:ATRIP:p-RPA:3' overhanging ssDNA-DSBs:p-MRN:p-S1981,Ac-K3016-ATM:KAT5:BRCA1-C complex:EXO1,DNA2:BLM,WRN:p-S990,Ac-K1249-BRIP1:RAD17:RFC:RAD9:HUS1:RAD1:RHNO1:TOPBP1 = complex of RHNO1, p-S990,Ac-K1249-BRIP1, TOPBP1, RAD17:RFC, EXO1,DNA2:BLM,WRN, 9-1-1 complex, ATR:ATRIP:p-RPA:3' overhanging ssDNA-DSBs:p-MRN:p-S1981,Ac-K3016-ATM:KAT5:BRCA1-C complex
  p-S990,Ac-K1249-BRIP1: with O-phospho-L-serine at 990, N6-acetyl-L-lysine at 1249
  RAD17:RFC = complex of RFC3, RFC5, RFC2, RFC4, RAD17
  EXO1,DNA2:BLM,WRN = any of DNA2:BLM:TOP3A:RMI1:RMI2, EXO1:BLM,WRN, DNA2:WRN
  DNA2:BLM:TOP3A:RMI1:RMI2 = complex of dna2 endonuclease, BTRR complex
  BTRR complex = complex of BLM, RMI2, TOP3A, RMI1
  EXO1:BLM,WRN = complex of BLM,WRN, EXO1
  BLM,WRN = any of BLM, WRN
  DNA2:WRN = complex of dna2 endonuclease, WRN
  9-1-1 complex = complex of RAD9, HUS1, RAD1
  RAD9 = any of RAD9A, RAD9B
  ATR:ATRIP:p-RPA:3' overhanging ssDNA-DSBs:p-MRN:p-S1981,Ac-K3016-ATM:KAT5:BRCA1-C complex = complex of ATR:ATRIP, p-RPA:3' overhanging ssDNA-DSBs:p-MRN:p-S1981,Ac-K3016-ATM:KAT5:BRCA1-C complex
  ATR:ATRIP = complex of ATRIP, ATR
  p-RPA:3' overhanging ssDNA-DSBs:p-MRN:p-S1981,Ac-K3016-ATM:KAT5:BRCA1-C complex = complex of BRCA1-C complex, 3' overhanging ssDNA-DSBs:p-MRN:p-S1981,Ac-K3016-ATM:KAT5, p-RPA heterotrimer
  BRCA1-C complex = complex of p-5S-BRCA1:p-2T-BARD1, p-S327,T847,T859-RBBP8 homotetramer
  p-5S-BRCA1:p-2T-BARD1 = any of p-S988,S1387,S1423,S1457,S1524-BRCA1:p-T714,T734-BARD1, K6PolyUb,p-5S-BRCA1:K6PolyUb,p-2T-BARD1
  p-S988,S1387,S1423,S1457,S1524-BRCA1:p-T714,T734-BARD1 = complex of p-T714,T734-BARD1, p-5S-BRCA1
  p-T714,T734-BARD1: with O-phospho-L-threonine at 714, O-phospho-L-threonine at 734
  p-5S-BRCA1: with O-phospho-L-serine at 988, O-phospho-L-serine at 1387, O-phospho-L-serine at 1423, O-phospho-L-serine at 1457, O-phospho-L-serine at 1524
  K6PolyUb,p-5S-BRCA1:K6PolyUb,p-2T-BARD1 = complex of K6PolyUb,p-T714,T734-BARD1, K6PolyUb,p-5S-BRCA1
  K6PolyUb,p-T714,T734-BARD1: with ubiquitinylated lysine, O-phospho-L-threonine at 714, O-phospho-L-threonine at 734
  K6PolyUb,p-5S-BRCA1: with O-phospho-L-serine at 988, O-phospho-L-serine at 1387, O-phospho-L-serine at 1423, O-phospho-L-serine at 1457, O-phospho-L-serine at 1524, ubiquitinylated lysine
  p-S327,T847,T859-RBBP8 homotetramer = complex of 4 p-S327,T847,T859-RBBP8
  p-S327,T847,T859-RBBP8: with O-phospho-L-serine at 327, O-phospho-L-threonine at 847, O-phospho-L-threonine at 859
  3' overhanging ssDNA-DSBs:p-MRN:p-S1981,Ac-K3016-ATM:KAT5 = complex of KAT5, 3' overhanging ssDNA-DSBs:p-MRN, p-S1981,Ac-K3016-ATM
  3' overhanging ssDNA-DSBs:p-MRN = complex of 3' overhanging DNA at resected DSB ends, p-MRN
  p-MRN = complex of MRE11A, p-S343-NBN, RAD50
  p-S343-NBN: with O-phospho-L-serine at 343
  p-S1981,Ac-K3016-ATM: with O-phospho-L-serine at 1981, N6-acetyl-L-lysine at 3016
  p-RPA heterotrimer = complex of RPA1, p-S33-RPA2, RPA3
  p-S33-RPA2: with O-phospho-L-serine at 33
  p-Y104-RAD52:p-RPA:ATR:ATRIP:3' overhanging ssDNA-DSBs:p-MRN:p-S1981,Ac-K3016-ATM:KAT5:BRCA1-C complex:EXO1,DNA2:BLM,WRN:p-S990,Ac-K1249-BRIP1:RAD17:RFC:RAD9:HUS1:RAD1:RHNO1:TOPBP1 = complex of ATR:ATRIP:p-RPA:3' overhanging ssDNA-DSBs:p-MRN:p-S1981,Ac-K3016-ATM:KAT5:BRCA1-C complex:EXO1,DNA2:BLM,WRN:p-S990,Ac-K1249-BRIP1:RAD17:RFC:RAD9:HUS1:RAD1:RHNO1:TOPBP1, p-Y104-RAD52 heptamer
References, PMID: 10921897, 8702565, 12139939, 21804533, 12379650, 12750383, 18757400
Follows, from another pathway: ATR phosphorylates RPA2 (in Processing of DNA double-strand break ends)
Next: step 4

4. Association of RAD51 with RAD52:DNA double-strand break ends
RAD52 can simultaneously interact with RAD51 and RPA. The interaction with RAD51 may inhibit the formation of the invading RAD51 filament by sequestering RAD51 from RPA, thus promoting single strand annealing (SSA) instead of homologous recombination (Chen et al. 1999, Stark et al. 2004, Singleton et al. 2002, Mansour et al. 2008). The interaction of RAD51 and RAD52 is promoted by ABL1-mediated phosphorylation of both RAD51 and RAD52 (Chen et al. 1999, Van Dyck et al. 1999), which also increases RAD52 affinity for DNA (Honda et al. 2011).
Equation: p-Y104-RAD52:p-RPA:ATR:ATRIP:3' overhanging ssDNA-DSBs:p-MRN:p-S1981,Ac-K3016-ATM:KAT5:BRCA1-C complex:EXO1,DNA2:BLM,WRN:p-S990,Ac-K1249-BRIP1:RAD17:RFC:RAD9:HUS1:RAD1:RHNO1:TOPBP1 + RAD51 → RAD51:p-Y104-RAD52:p-RPA:ATR:ATRIP:3' overhanging ssDNA-DSBs:p-MRN:p-S1981,Ac-K3016-ATM:KAT5:BRCA1-C complex:EXO1,DNA2:BLM,WRN:p-S990,Ac-K1249-BRIP1:RAD17:RFC:RAD9:HUS1:RAD1:RHNO1:TOPBP1
Location: nucleoplasm
Where:
  RAD51:p-Y104-RAD52:p-RPA:ATR:ATRIP:3' overhanging ssDNA-DSBs:p-MRN:p-S1981,Ac-K3016-ATM:KAT5:BRCA1-C complex:EXO1,DNA2:BLM,WRN:p-S990,Ac-K1249-BRIP1:RAD17:RFC:RAD9:HUS1:RAD1:RHNO1:TOPBP1 = complex of p-Y104-RAD52:p-RPA:ATR:ATRIP:3' overhanging ssDNA-DSBs:p-MRN:p-S1981,Ac-K3016-ATM:KAT5:BRCA1-C complex:EXO1,DNA2:BLM,WRN:p-S990,Ac-K1249-BRIP1:RAD17:RFC:RAD9:HUS1:RAD1:RHNO1:TOPBP1, RAD51
References, PMID: 10438626, 21804533, 9837724, 12370410, 15485900, 18539610, 10212258
Next: step 5

5. RAD52 promotes single strand annealing at resected DNA DSBs
RAD52 promotes annealing of 3' ssDNA overhangs at resected DNA double-strand breaks (DSBs) through complementary regions. The complementarity between the two 3' ssDNA overhangs at resected DNA DSBs exists if 3' ssDNA overhangs contain direct repeats. While single strand annealing (SSA) requires significant homology between the annealed sequences it is nonetheless mutagenic. The parts of two 3' overhanging DNA single strands at resected DSBs that lie 3' to the annealed regions become displaced as flaps and subsequently excised. This results in the deletion (loss) of the DNA sequence lying between the two regions of homology used for SSA, as well as the deletion of one of the repeats used for annealing (Parsons et al. 2000, Van Dyck et al. 2001, Singleton et al. 2002, Stark et al. 2004, Mansour et al. 2008).
Equation: RAD51:p-Y104-RAD52:p-RPA:ATR:ATRIP:3' overhanging ssDNA-DSBs:p-MRN:p-S1981,Ac-K3016-ATM:KAT5:BRCA1-C complex:EXO1,DNA2:BLM,WRN:p-S990,Ac-K1249-BRIP1:RAD17:RFC:RAD9:HUS1:RAD1:RHNO1:TOPBP1 → RAD51:p-Y104-RAD52:p-RPA:ATR:ATRIP:DNA DSBs with annealed 3' ssDNA overhangs and displaced flaps:p-MRN:p-S1981,Ac-K3016-ATM:KAT5:BRCA1-C complex:EXO1,DNA2:BLM,WRN:p-S990,Ac-K1249-BRIP1:RAD17:RFC:RAD9:HUS1:RAD1:RHNO1:TOPBP1
Location: nucleoplasm
Enzyme or catalyst: RAD51:p-Y104-RAD52:p-RPA:ATR:ATRIP:3' overhanging ssDNA-DSBs:p-MRN:p-S1981,Ac-K3016-ATM:KAT5:BRCA1-C complex:EXO1,DNA2:BLM,WRN:p-S990,Ac-K1249-BRIP1:RAD17:RFC:RAD9:HUS1:RAD1:RHNO1:TOPBP1, annealing activity (active unit: p-Y104-RAD52 heptamer)
Where:
  RAD51:p-Y104-RAD52:p-RPA:ATR:ATRIP:DNA DSBs with annealed 3' ssDNA overhangs and displaced flaps:p-MRN:p-S1981,Ac-K3016-ATM:KAT5:BRCA1-C complex:EXO1,DNA2:BLM,WRN:p-S990,Ac-K1249-BRIP1:RAD17:RFC:RAD9:HUS1:RAD1:RHNO1:TOPBP1 = complex of RAD51, p-Y104-RAD52:p-RPA:ATR:ATRIP:DNA DSBs with annealed 3' ssDNA overhangs and displaced flaps:p-MRN:p-S1981,Ac-K3016-ATM:KAT5:BRCA1-C complex:EXO1,DNA2:BLM,WRN:p-S990,Ac-K1249-BRIP1:RAD17:RFC:RAD9:HUS1:RAD1:RHNO1:TOPBP1
  p-Y104-RAD52:p-RPA:ATR:ATRIP:DNA DSBs with annealed 3' ssDNA overhangs and displaced flaps:p-MRN:p-S1981,Ac-K3016-ATM:KAT5:BRCA1-C complex:EXO1,DNA2:BLM,WRN:p-S990,Ac-K1249-BRIP1:RAD17:RFC:RAD9:HUS1:RAD1:RHNO1:TOPBP1 = complex of p-Y104-RAD52 heptamer, ATR:ATRIP:p-RPA:DNA DSBs with annealed 3' ssDNA overhangs and displaced flaps:p-MRN:p-S1981,Ac-K3016-ATM:KAT5:BRCA1-C complex:EXO1,DNA2:BLM,WRN:p-S990,Ac-K1249-BRIP1:RAD17:RFC:RAD9:HUS1:RAD1:RHNO1:TOPBP1
  ATR:ATRIP:p-RPA:DNA DSBs with annealed 3' ssDNA overhangs and displaced flaps:p-MRN:p-S1981,Ac-K3016-ATM:KAT5:BRCA1-C complex:EXO1,DNA2:BLM,WRN:p-S990,Ac-K1249-BRIP1:RAD17:RFC:RAD9:HUS1:RAD1:RHNO1:TOPBP1 = complex of RHNO1, p-S990,Ac-K1249-BRIP1, TOPBP1, RAD17:RFC, EXO1,DNA2:BLM,WRN, 9-1-1 complex, ATR:ATRIP:p-RPA:DNA DSBs with annealed 3' ssDNA overhangs and displaced flaps:p-MRN:p-S1981,Ac-K3016-ATM:KAT5:BRCA1-C complex
  ATR:ATRIP:p-RPA:DNA DSBs with annealed 3' ssDNA overhangs and displaced flaps:p-MRN:p-S1981,Ac-K3016-ATM:KAT5:BRCA1-C complex = complex of ATR:ATRIP, p-RPA:DNA DSBs with annealed 3' ssDNA overhangs and displaced flaps:p-MRN:p-S1981,Ac-K3016-ATM:KAT5:BRCA1-C complex
  p-RPA:DNA DSBs with annealed 3' ssDNA overhangs and displaced flaps:p-MRN:p-S1981,Ac-K3016-ATM:KAT5:BRCA1-C complex = complex of BRCA1-C complex, DNA DSB with annealed 3' ssDNA overhangs and displaced flaps:p-MRN:p-S1981,Ac-K3016-ATM:KAT5, p-RPA heterotrimer
  DNA DSB with annealed 3' ssDNA overhangs and displaced flaps:p-MRN:p-S1981,Ac-K3016-ATM:KAT5 = complex of KAT5, DNA DSB with annealed 3' ssDNA overhangs and displaced flaps:p-MRN, p-S1981,Ac-K3016-ATM
  DNA DSB with annealed 3' ssDNA overhangs and displaced flaps:p-MRN = complex of DNA DSB with annealed 3' overhanging ssDNA and flaps, p-MRN
References, PMID: 10921897, 12370410, 15485900, 11571269, 18539610
Next: step 6

6. ERCC1:XPF binds DNA DSBs with annealed 3' ssDNA overhangs and displaced flaps generated by SSA
The endonuclease complex ERCC1:XPF (ERCC1:ERCC4) is recruited to single strand annealing (SSA) sites of DNA double-strand break (DSB) repair through direct interaction between XPF (ERCC4) and RAD52 (Motycka et al. 2004).
Equation: ERCC1:ERCC4 + RAD51:p-Y104-RAD52:p-RPA:ATR:ATRIP:DNA DSBs with annealed 3' ssDNA overhangs and displaced flaps:p-MRN:p-S1981,Ac-K3016-ATM:KAT5:BRCA1-C complex:EXO1,DNA2:BLM,WRN:p-S990,Ac-K1249-BRIP1:RAD17:RFC:RAD9:HUS1:RAD1:RHNO1:TOPBP1 → ERCC1:ERCC4:RAD51:p-Y104-RAD52:p-RPA:ATR:ATRIP:DNA DSBs with annealed 3' ssDNA overhangs and displaced flaps:p-MRN:p-S1981,Ac-K3016-ATM:KAT5:BRCA1-C complex:EXO1,DNA2:BLM,WRN:p-S990,Ac-K1249-BRIP1:RAD17:RFC:RAD9:HUS1:RAD1:RHNO1:TOPBP1
Location: nucleoplasm
Where:
  ERCC1:ERCC4 = complex of ERCC4, ERCC1
  ERCC1:ERCC4:RAD51:p-Y104-RAD52:p-RPA:ATR:ATRIP:DNA DSBs with annealed 3' ssDNA overhangs and displaced flaps:p-MRN:p-S1981,Ac-K3016-ATM:KAT5:BRCA1-C complex:EXO1,DNA2:BLM,WRN:p-S990,Ac-K1249-BRIP1:RAD17:RFC:RAD9:HUS1:RAD1:RHNO1:TOPBP1 = complex of ERCC1:ERCC4, RAD51:p-Y104-RAD52:p-RPA:ATR:ATRIP:DNA DSBs with annealed 3' ssDNA overhangs and displaced flaps:p-MRN:p-S1981,Ac-K3016-ATM:KAT5:BRCA1-C complex:EXO1,DNA2:BLM,WRN:p-S990,Ac-K1249-BRIP1:RAD17:RFC:RAD9:HUS1:RAD1:RHNO1:TOPBP1
References, PMID: 14734547
Next: step 7

7. ERCC1:XPF cleaves flaps generated by SSA
The endonuclease complex ERCC1:XPF (ERCC1:ERCC4) is recruited to single strand annealing (SSA) sites of DNA double-strand break (DSB) repair through direct interaction between XPF (ERCC4) and RAD52 (Motycka et al. 2004). ERCC1:XPF cleaves the ssDNA flaps generated by displacement of non-complementary 3' parts of 3' ssDNA overhangs during RAD52-mediated annealing. The enzymatic activity of ERCC1:XPF is necessary for the completion of SSA (Motycka et al. 2004, Al-Minawi et al. 2008, Ahmad et al. 2008).
Equation: ERCC1:ERCC4:RAD51:p-Y104-RAD52:p-RPA:ATR:ATRIP:DNA DSBs with annealed 3' ssDNA overhangs and displaced flaps:p-MRN:p-S1981,Ac-K3016-ATM:KAT5:BRCA1-C complex:EXO1,DNA2:BLM,WRN:p-S990,Ac-K1249-BRIP1:RAD17:RFC:RAD9:HUS1:RAD1:RHNO1:TOPBP1 → ERCC1:ERCC4:RAD51:p-Y104-RAD52:p-RPA:ATR:ATRIP:SSB-dsDNA with inter-SSA deletion:Flaps:p-MRN:p-S1981,Ac-K3016-ATM:KAT5:BRCA1-C complex:EXO1,DNA2:BLM,WRN:p-S990,Ac-K1249-BRIP1:RAD17:RFC:RAD9:HUS1:RAD1:RHNO1:TOPBP1
Location: nucleoplasm
Enzyme or catalyst: ERCC1:ERCC4:RAD51:p-Y104-RAD52:p-RPA:ATR:ATRIP:DNA DSBs with annealed 3' ssDNA overhangs and displaced flaps:p-MRN:p-S1981,Ac-K3016-ATM:KAT5:BRCA1-C complex:EXO1,DNA2:BLM,WRN:p-S990,Ac-K1249-BRIP1:RAD17:RFC:RAD9:HUS1:RAD1:RHNO1:TOPBP1, DNA endonuclease activity (active unit: ERCC1:ERCC4)
Where:
  ERCC1:ERCC4:RAD51:p-Y104-RAD52:p-RPA:ATR:ATRIP:SSB-dsDNA with inter-SSA deletion:Flaps:p-MRN:p-S1981,Ac-K3016-ATM:KAT5:BRCA1-C complex:EXO1,DNA2:BLM,WRN:p-S990,Ac-K1249-BRIP1:RAD17:RFC:RAD9:HUS1:RAD1:RHNO1:TOPBP1 = complex of RAD51:p-Y104-RAD52:p-RPA:ATR:ATRIP:SSB-dsDNA with inter-SSA deletion:Flaps:p-MRN:p-S1981,Ac-K3016-ATM:KAT5:BRCA1-C complex:EXO1,DNA2:BLM,WRN:p-S990,Ac-K1249-BRIP1:RAD17:RFC:RAD9:HUS1:RAD1:RHNO1:TOPBP1, ERCC1:ERCC4
  RAD51:p-Y104-RAD52:p-RPA:ATR:ATRIP:SSB-dsDNA with inter-SSA deletion:Flaps:p-MRN:p-S1981,Ac-K3016-ATM:KAT5:BRCA1-C complex:EXO1,DNA2:BLM,WRN:p-S990,Ac-K1249-BRIP1:RAD17:RFC:RAD9:HUS1:RAD1:RHNO1:TOPBP1 = complex of p-Y104-RAD52:p-RPA:ATR:ATRIP:SSB-dsDNA with inter-SSA deletion:Flaps:p-MRN:p-S1981,Ac-K3016-ATM:KAT5:BRCA1-C complex:EXO1,DNA2:BLM,WRN:p-S990,Ac-K1249-BRIP1:RAD17:RFC:RAD9:HUS1:RAD1:RHNO1:TOPBP1, RAD51
  p-Y104-RAD52:p-RPA:ATR:ATRIP:SSB-dsDNA with inter-SSA deletion:Flaps:p-MRN:p-S1981,Ac-K3016-ATM:KAT5:BRCA1-C complex:EXO1,DNA2:BLM,WRN:p-S990,Ac-K1249-BRIP1:RAD17:RFC:RAD9:HUS1:RAD1:RHNO1:TOPBP1 = complex of ATR:ATRIP:p-RPA:SSB-dsDNA with inter-SSA deletion:Flaps:p-MRN:p-S1981,Ac-K3016-ATM:KAT5:BRCA1-C complex:EXO1,DNA2:BLM,WRN:p-S990,Ac-K1249-BRIP1:RAD17:RFC:RAD9:HUS1:RAD1:RHNO1:TOPBP1, p-Y104-RAD52 heptamer
  ATR:ATRIP:p-RPA:SSB-dsDNA with inter-SSA deletion:Flaps:p-MRN:p-S1981,Ac-K3016-ATM:KAT5:BRCA1-C complex:EXO1,DNA2:BLM,WRN:p-S990,Ac-K1249-BRIP1:RAD17:RFC:RAD9:HUS1:RAD1:RHNO1:TOPBP1 = complex of RHNO1, p-S990,Ac-K1249-BRIP1, ATR:ATRIP:p-RPA:SSB-dsDNA with inter-SSA deletion:Flaps:p-MRN:p-S1981,Ac-K3016-ATM:KAT5:BRCA1-C complex, TOPBP1, RAD17:RFC, EXO1,DNA2:BLM,WRN, 9-1-1 complex
  ATR:ATRIP:p-RPA:SSB-dsDNA with inter-SSA deletion:Flaps:p-MRN:p-S1981,Ac-K3016-ATM:KAT5:BRCA1-C complex = complex of ATR:ATRIP, p-RPA:SSB-dsDNA with inter-SSA deletion:Flaps:p-MRN:p-S1981,Ac-K3016-ATM:KAT5:BRCA1-C complex
  p-RPA:SSB-dsDNA with inter-SSA deletion:Flaps:p-MRN:p-S1981,Ac-K3016-ATM:KAT5:BRCA1-C complex = complex of SSB-dsDNA with inter-SSA deletion, BRCA1-C complex, KAT5, 2 Flap, p-RPA heterotrimer, p-MRN, p-S1981,Ac-K3016-ATM
References, PMID: 14734547, 18541667, 17962301
Next: step 9, step 8

8. Completion of SSA
A DNA ligase, most likely LIG1 (DNA ligase I), ligates single strand breaks (SSBs) remaining after RAD52-mediated single strand annealing (SSA) of resected DNA double-strand breaks (DSBs) and cleavage of displaced flaps by ERCC1:XPF (ERCC1:ERCC4). LIG4 is not involved in SSA (Maruta et al. 2024), and the activity of LIG3 is inhibited in the presence of RAD51 (Batenburg et al. 2023). Therefore, the only remaining candidate DNA ligase is LIG1. While LIG1 does not require RPA to bind to single-strand breaks in DNA, the RPA complex, which coats long reseced ends created during SSA and homologous recombination repair (HRR), greatly stimulates the catalytic activity of LIG1 (Ranalli et al. 2002). The product of SSA is a double-strand DNA with a deletion of one complementary region (repeat) and the sequence lying between the two complementary regions used for SSA (inter-SSA deletion) (reviewed by Ciccia and Elledge 2010).
Equation: LIG1:ERCC1:ERCC4:RAD51:p-Y104-RAD52:p-RPA:ATR:ATRIP:SSB-dsDNA with inter-SSA deletion:Flaps:p-MRN:p-S1981,Ac-K3016-ATM:KAT5:BRCA1-C complex:EXO1,DNA2:BLM,WRN:p-S990,Ac-K1249-BRIP1:RAD17:RFC:RAD9:HUS1:RAD1:RHNO1:TOPBP1 → p-S990,Ac-K1249-BRIP1 + p-RPA heterotrimer + RAD17:RFC + p-Y104-RAD52 heptamer + p-MRN + p-5S-BRCA1:p-2T-BARD1 + RAD51 + p-S327,T847,T859-RBBP8 homotetramer + ATR:ATRIP + RHNO1 + KAT5 + dsDNA with inter-SSA deletion + 2 Flap + TOPBP1 + EXO1,DNA2:BLM,WRN + LIG1 + 9-1-1 complex + ERCC1:ERCC4 + p-S1981,Ac-K3016-ATM
Location: nucleoplasm
Enzyme or catalyst: LIG1:ERCC1:ERCC4:RAD51:p-Y104-RAD52:p-RPA:ATR:ATRIP:SSB-dsDNA with inter-SSA deletion:Flaps:p-MRN:p-S1981,Ac-K3016-ATM:KAT5:BRCA1-C complex:EXO1,DNA2:BLM,WRN:p-S990,Ac-K1249-BRIP1:RAD17:RFC:RAD9:HUS1:RAD1:RHNO1:TOPBP1, DNA ligase activity (active unit: LIG1) (EC 6.5.1)
Where:
  LIG1:ERCC1:ERCC4:RAD51:p-Y104-RAD52:p-RPA:ATR:ATRIP:SSB-dsDNA with inter-SSA deletion:Flaps:p-MRN:p-S1981,Ac-K3016-ATM:KAT5:BRCA1-C complex:EXO1,DNA2:BLM,WRN:p-S990,Ac-K1249-BRIP1:RAD17:RFC:RAD9:HUS1:RAD1:RHNO1:TOPBP1 = complex of ERCC1:ERCC4:RAD51:p-Y104-RAD52:p-RPA:ATR:ATRIP:SSB-dsDNA with inter-SSA deletion:Flaps:p-MRN:p-S1981,Ac-K3016-ATM:KAT5:BRCA1-C complex:EXO1,DNA2:BLM,WRN:p-S990,Ac-K1249-BRIP1:RAD17:RFC:RAD9:HUS1:RAD1:RHNO1:TOPBP1, LIG1
References, PMID: 20965415, 39360606, 11698410, 37569794

9. LIG1 binds SSA sites
A DNA ligase, most likely LIG1 (DNA ligase I), ligates single strand breaks (SSBs) remaining after RAD52-mediated single strand annealing (SSA) of resected DNA double-strand breaks (DSBs) and cleavage of displaced flaps by ERCC1:XPF (ERCC1:ERCC4). LIG4 is not involved in SSA (Maruta et al. 2024), and the activity of LIG3 is inhibited in the presence of RAD51 (Batenburg et al. 2023). Therefore, the only remaining candidate DNA ligase is LIG1. While LIG1 does not require RPA to bind to single-strand breaks in DNA, the RPA complex, which coats long resected ends created during SSA and homologous recombination repair (HRR), greatly stimulates the catalytic activity of LIG1 (Ranalli et al. 2002).
Equation: ERCC1:ERCC4:RAD51:p-Y104-RAD52:p-RPA:ATR:ATRIP:SSB-dsDNA with inter-SSA deletion:Flaps:p-MRN:p-S1981,Ac-K3016-ATM:KAT5:BRCA1-C complex:EXO1,DNA2:BLM,WRN:p-S990,Ac-K1249-BRIP1:RAD17:RFC:RAD9:HUS1:RAD1:RHNO1:TOPBP1 + LIG1 → LIG1:ERCC1:ERCC4:RAD51:p-Y104-RAD52:p-RPA:ATR:ATRIP:SSB-dsDNA with inter-SSA deletion:Flaps:p-MRN:p-S1981,Ac-K3016-ATM:KAT5:BRCA1-C complex:EXO1,DNA2:BLM,WRN:p-S990,Ac-K1249-BRIP1:RAD17:RFC:RAD9:HUS1:RAD1:RHNO1:TOPBP1
Location: nucleoplasm
References, PMID: 39360606, 11698410, 37569794

Participating genes (38): ABL1, ATM, ATR, ATRIP, BARD1, BLM, BRCA1, BRIP1, DNA2, ERCC1, ERCC4, EXO1, HUS1, KAT5, LIG1, MRE11, NBN, RAD1, RAD17, RAD50, RAD51, RAD52, RAD9A, RAD9B, RBBP8, RFC2, RFC3, RFC4, RFC5, RHNO1, RMI1, RMI2, RPA1, RPA2, RPA3, TOP3A, TOPBP1, WRN